Signaling pathway induced by malarial ligand during liver-stage infection
Interferons and Interferon Regulatory Factors in Malaria. Sin Yee Gun, et al. Mediators Inflamm. 2014;2014:243713. PMC4124246, Figure 1

(a) Signaling pathway induced by malarial ligand during liver-stage infection. Plasmodium RNA is recognized by MDA5 (melanoma differentiation-association protein 5) present in the cytoplasm. Ligand-receptor interaction triggers assembly of MAVS (mitochondrial antiviral signaling protein) that aggregate on the surface of mitochondria. This eventually leads to the activation of both IRF-3 and IRF-7 which regulate transcription of IFN-I. Besides MDA5, activation of other receptors can also trigger aggregation of MAVS. However, this specific receptor and its corresponding malarial ligand have yet to be identified. (b) Signaling pathway induced by malarial ligand during erythrocytic-stage infection. Surface TLR4 recognizes a number of malarial ligands such as GPI (glycosylphosphatidylinositol membrane anchor) and MP (microparticles). Together with CD14 or CD11b/CD18 integrin, it can recognize heme and host fibrinogen, respectively. Both TLR heterodimer TLR1/TLR2 and TLR2/TLR6 recognize GPI. Within the endosomal compartment, Hz (Hemozoin) and CpG DNA are recognized by TLR9. In addition, TLR7/TLR9 heterodimer has been proposed to recognize an unknown malarial ligand. These ligand-receptor interactions trigger 3 proposed pathways. (1) TLR-dependent pathway involves the recruitment of MyD88 (myeloid differentiation primary gene 88) to TLR, which phosphorylates downstream MAPKs (mitogen-activating protein kinases), such as ERK1/2 (extracellular-signal-regulated kinases 1/2), p38 MAPK, and JNK1/2 (c-Jun N-terminal kinases 1/2). Subsequently, NF-κB (nuclear factor kappa-light-chain-enhancer of activated B cells) and AP-1 (activating protein-1) translocate into the nucleus and stimulate production of proinflammatory cytokines. At the same time, phosphorylated MAPKs or MyD88 can induce activation of IRF-3 and IRF-7 to transcribe IFN-I and ISGs (interferon stimulated genes). (2) Activation of TLR-independent pathway triggered by AT-rich motif present in the plasmodial genome engages STING, TBK, IRF-3, and IRF-7. (3) Another TLR-independent pathway involves MDA5 and MAVS. PfTyrRS (P. falciparum tyrosyl-tRNA synthetase) and PfHMGB (P. falciparum high mobility group box protein) were shown to induce proinflammatory responses but the exact signaling pathways have yet to be identified.

Possible Homo sapiens genes, matched automatically to the figure's text: MAVS, IRF3, IRF7, GPI, MYD88, ATR, TBK1, IFNG, TLR2, TLR6
